A KEGG ortholog group

Functional classification
  KEGG Orthology (KO) > Brite Hierarchies > Protein families: signaling and cellular processes > Transporters
  Transporters > Other transporters > Accessory factors involved in transport

Name of this ortholog: high-affinity nitrate transporter
KEGG ortholog K26563
Symbol: NRT3, NAR2

Genes in model organisms
  Arabidopsis thaliana (thale cress): AT4G24715, WR3
  Oryza sativa japonica (Japanese rice): NAR2.1, NAR2.2

Cross-references
  GO: 0015112
  TC: 8.A.20.1 8.A.20.3

References
  Okamoto M et al. High-affinity nitrate transport in roots of Arabidopsis depends on expression of the NAR2-like gene AtNRT3.1. Plant Physiol 140:1036-46 (2006) PMID:16415212
